MNXR123879: seryl-tRNA synthetase

Reaction: diphosphate + AMP + an L-seryl-[tRNAser] = ATP + L-serine + a tRNAser
Not balanced or not checked.
Compounds:
- diphosphate (MNXM11; chebi:33019), HO7P2, charge -3, SMILES [H]OP(=O)([O-])OP(=O)([O-])[O-]
- AMP (MNXM728294; chebi:456215), C10H12N5O7P, charge -2, SMILES NC1=NC=NC2=C1N=CN2[C@@H]1O[C@H](COP(=O)([O-])[O-])[C@@H](O)[C@H]1O
- an L-seryl-[tRNAser] (MNXM89803; metacycM:Charged-SER-tRNAs), C31H40N12O23P3*, charge -2, SMILES [*]OP(=O)([O-])OC[C@H]1O[C@@H](N2C=CC(N)=NC2=O)[C@H](O)[C@@H]1OP(=O)([O-])OC[C@H]1O[C@@H](N2C=CC(N)=NC2=O)[C@H](O)[C@@H]1OP(=O)([O-])OC[C@H]1O[C@@H](N2C=NC3=C(N)N=CN=C32)[C@H](OC(=O)[C@@H]([NH3+])CO)[C@@H]1O
- ATP (MNXM3; chebi:30616), C10H12N5O13P3, charge -4, SMILES NC1=NC=NC2=C1N=CN2[C@@H]1O[C@H](COP(=O)([O-])OP(=O)([O-])OP(=O)([O-])[O-])[C@@H](O)[C@H]1O
- L-serine (MNXM737787; chebi:33384), C3H7NO3, charge 0, SMILES [NH3+][C@@H](CO)C(=O)[O-]
- a tRNAser (MNXM91028; metacycM:SER-tRNAs), C28H34N11O21P3*, charge -3, SMILES [*]OP(=O)([O-])OC[C@H]1O[C@@H](N2C=CC(N)=NC2=O)[C@H](O)[C@@H]1OP(=O)([O-])OC[C@H]1O[C@@H](N2C=CC(N)=NC2=O)[C@H](O)[C@@H]1OP(=O)([O-])OC[C@H]1O[C@@H](N2C=NC3=C(N)N=CN=C32)[C@H](O)[C@@H]1O
EC numbers: 6.1.1.11 (serine--tRNA ligase)

The same reaction in each source database:
- MetaCyc SERINE--TRNA-LIGASE-RXN: a tRNAser + L-serine + ATP => an L-seryl-[tRNAser] + diphosphate + AMP
- ModelSEED rxn27105 (seryl-tRNA synthetase; L-serine:tRNASer ligase (AMP-forming); SERINE--TRNA-LIGASE-RXN.c; SerRS; serine translase; serine-tRNA ligase; seryl-transfer RNA synthetase; seryl-transfer ribonucleate synthetase; seryl-transfer ribonucleic acid synthetase): ATP + L-Serine + SER-tRNAs = PPi + AMP + H+ + Charged-SER-tRNAs
- ModelSEED rxn38707 (SERINE--TRNA-LIGASE-RXN.d; L-serine:tRNASer ligase (AMP-forming); SerRS; serine translase; serine-tRNA ligase; seryl-tRNA synthetase; seryl-transfer RNA synthetase; seryl-transfer ribonucleate synthetase; seryl-transfer ribonucleic acid synthetase): ATP + L-Serine + SER-tRNAs = PPi + AMP + H+ + Charged-SER-tRNAs
